RHEA:31539: naringenin 7-O-methyltransferase

Enzyme classification: EC 2.1.1.232, naringenin 7-O-methyltransferase
Equation: (2S)-naringenin + S-adenosyl-L-methionine = (2S)-sakuranetin + S-adenosyl-L-homocysteine + H(+)
Left side:
- (2S)-naringenin [(S)-naringenin]: CHEBI:17846; formula C15H12O5, charge 0; SMILES O=C1C[C@@H](c2ccc(O)cc2)Oc2cc(O)cc(O)c21
- S-adenosyl-L-methionine [S-adenosyl-L-methionine zwitterion]: CHEBI:59789; formula C15H23N6O5S, charge 1; SMILES C[S+](CC[C@H]([NH3+])C(=O)[O-])C[C@H]1O[C@@H](n2cnc3c(N)ncnc32)[C@H](O)[C@@H]1O
Right side:
- (2S)-sakuranetin [sakuranetin]: CHEBI:28927; formula C16H14O5, charge 0; SMILES COc1cc(O)c2c(c1)O[C@H](c1ccc(O)cc1)CC2=O
- S-adenosyl-L-homocysteine [S-adenosyl-L-homocysteine zwitterion]: CHEBI:57856; formula C14H20N6O5S, charge 0; SMILES Nc1ncnc2c1ncn2[C@@H]1O[C@H](CSCC[C@H]([NH3+])C(=O)[O-])[C@@H](O)[C@H]1O
- H(+) [hydron]: CHEBI:15378; formula H, charge 1; SMILES [H+]
Reaction SMILES (left to right): O=C1C[C@@H](C2=CC=C(O)C=C2)OC2=CC(O)=CC(O)=C12.C[S+](CC[C@H]([NH3+])C(=O)[O-])C[C@H]1O[C@@H](N2C=NC3=C2N=CN=C3N)[C@H](O)[C@@H]1O>>COC1=CC(O)=C2C(=O)C[C@@H](C3=CC=C(O)C=C3)OC2=C1.NC1=NC=NC2=C1N=CN2[C@@H]1O[C@H](CSCC[C@H]([NH3+])C(=O)[O-])[C@@H](O)[C@H]1O.[H+]
Status: approved, chemically balanced.
Gene Ontology function: GO:0102766 naringenin 7-O-methyltransferase activity
Cross-references: MetaCyc RXN-7773; KEGG R09791

Enzymes curated in Swiss-Prot (5 proteins, 3 organisms):
- Mentha piperita (Peppermint) (Mentha aquatica x Mentha spicata): OMT1B, Flavonoid 7-O-methyltransferase 1B (Q6VMW1; physiological direction left-to-right; experimental; PMID:14697269); OMT1A, Flavonoid 7-O-methyltransferase 1A (Q6VMW2; physiological direction left-to-right; experimental; PMID:14697269)
- Ocimum basilicum (Sweet basil): FOMT1, Flavonoid 7-O-methyltransferase 1 (K0I977; physiological direction left-to-right; experimental; PMID:22923679); FOMT2, Flavonoid 7-O-methyltransferase 2 (K0II72; physiological direction left-to-right; experimental; PMID:22923679)
- Oryza sativa subsp. japonica (Rice): Os12g0240900, Naringenin 7-O-methyltransferase (Q0IP69; experimental; PMID:22493492)

Literature: PMID:10814825, PMID:22923679, PMID:14697269, PMID:22493492
